Gaseous exchange
Organism: Homo sapiens
Source: UniProt keyword, keyword

Members (5):
1. SFTPA1, SFTPA2, SFTPB, SFTPC, SFTPD